Pathway figure: Activation mechanisms in the coleopteran immune system
Paper: Coleopteran Antimicrobial Peptides: Prospects for Clinical Applications. Monde Ntwasa, et al. Int J Microbiol. 2012;2012:101989. PMC3303552, F1

Caption: Activation mechanisms in the coleopteran immune system. Immune response pathways activated by bacteria and fungi showing a pathogen-associated recognition pattern (PAMP), pattern recognition receptors (PRRs), and downstream signaling molecules. The protease cascade in the Toll pathway involves the modular apical modular serine protease (MSP), the Spz-processing enzyme-activating enzyme (SAE), and the spaëtzle processing enzyme (SPE). GNBP3: glucan binding protein 3; PGRP: peptidoglycan recognition protein.
